OR1Q1 (olfactory receptor, family 1, subfamily Q, member 1)
Signalling relations curated in SPIKE. Organism: Homo sapiens.

Member of: Olfactory receptors-F1 (family)